Drug: Meptazinol hydrochloride (USAN)
KEGG drug D04924

[Properties]
- Formula: C15H23NO. HCl
- Exact mass: 269.1546
- Mol weight: 269.81

[Efficacy]
- Analgesic, Opioid receptor agonist/antagonist

[Targets]
- OPRM1

[Pathways of the targets]
- Neuroactive ligand-receptor interaction (hsa04080)

[Class]
- Analgesic
- DG01984  Opioid analgesics
- DG01587  Opioid receptor agonist/antagonist

[Classification]
- Anatomical Therapeutic Chemical (ATC) classification > N NERVOUS SYSTEM > N02 ANALGESICS > N02A OPIOIDS > N02AX Other opioids > N02AX05 Meptazinol
- Drug groups > Analgesic > DG01984  Opioid analgesics > DG00825  Meptazinol
- Drug groups > Analgesic > DG01587  Opioid receptor agonist/antagonist > DG00825  Meptazinol
- Target-based classification of drugs > G Protein-coupled receptors > Rhodopsin family > Opioid > OPRM1

[Comment]
- ATC code: N02AX05
- Chemical structure group: DG00825

[Cross-references]
- CAS: 59263-76-2
- PubChem: 47206676
- LigandBox: D04924
- J-GLOBAL: J311.492I
